A compound

## Properties
- Formula: C19H23N6O8P
- Exact mass: 494.1315
- Mol weight: 494.39

The compound described above: N-Adenylyl-L-phenylalanine
KEGG compound C03709

## Cross-references
- PubChem: 6477
- ChEBI: 17648
- PDB-CCD: V2S[PDBj]
- NIKKAJI: J1.354.117E
